A lipid-related gene of Danio rerio (LIPID MAPS Proteome Database).

Catalytic Activity: Dolichyl diphosphooligosaccharide + [protein]- L-asparagine = dolichyl diphosphate + a glycoprotein with the oligosaccharide chain attached by N-beta-D-glycosyl linkage to a protein L-asparagine.
Function: Essential subunit of the N-oligosaccharyl transferase (OST) complex which catalyzes the transfer of a high mannose oligosaccharide from a lipid-linked oligosaccharide donor to an asparagine residue within an Asn-X-Ser/Thr consensus motif in nascent polypeptide chains.
Pathway: Protein modification; protein glycosylation.
Similarity: Belongs to the DAD/OST2 family.
Subcellular Location: Endoplasmic reticulum membrane ; Multi-pass membrane protein .
Subunit: Component of the oligosaccharyltransferase (OST) complex.
GO function: dolichyl-diphosphooligosaccharide-protein glycotransferase activity (IEA)
GO process: protein glycosylation (IEA)
GO component: integral component of membrane (IEA); oligosaccharyltransferase complex (IEA)
Domains: DAD/Ost2

Name of this entry: dad1, defender against cell death 1 (Danio rerio).